MNXR111779: betaine aldehyde:oxygen oxidoreductase

Reaction: H(+) (MNXM1) + glycine betaine (MNXM289) + H2O2 (MNXM732620) = betaine aldehyde (MNXM457) + O2 (MNXM735438) + H2O (WATER)
Mass and charge balanced.
EC numbers: 1.1.3.17 (choline oxidase); 1.1.99.1 (choline dehydrogenase)

The same reaction in each source database:
- KEGG R08211 (betaine aldehyde:oxygen oxidoreductase): Betaine aldehyde + Oxygen + H2O <=> Betaine + Hydrogen peroxide
- MetaCyc CHOLINE-OXIDASEII-RXN (Betaine aldehyde oxidase): betaine aldehyde + dioxygen + H2O => glycine betaine + hydrogen peroxide + H+
- Rhea 20369: betaine aldehyde + O2 + H2O = glycine betaine + H2O2 + H(+)
- SABIO-RK 7263: H2O + O2 + Betaine aldehyde = H2O2 + Betaine
- ModelSEED rxn11743 (betaine aldehyde:oxygen oxidoreductase; Betaine aldehyde oxidase; R08211): H2O + O2 + Betaine aldehyde = H2O2 + H+ + BET
- VMH BETALDOR: O2 + Water + betaine aldehyde => h + Hydrogen peroxide + glycine betaine
